A biosynthetic gene cluster
Organism: Amycolatopsis sp. PS_44_ISF1 (NCBI taxon 2974917)
Biosynthetic class: NRPS, Type I
Locus: JANUXO010000003.1, positions 254489-347294. Evidence linking the locus to the compound: Knock-out studies [doi:10.1038/s41467-024-52316-3]
Annotation: completeness complete, quality questionable.

References: doi:10.1038/s41467-024-52316-3

This cluster makes Demiguisin (MIBiG BGC0003300).

Compounds
Demiguisin: C30H47N9O10, 693.3446 Da; SMILES O=C(N(NC1)[C@@H]([C@H](O)[C@@H]1O)C(NCC(O)=O)=O)[C@H](CC(C)C)NC([C@H](CCCN2)N2C([C@@H]3C=CCCN3C([C@H]4NC[C@@H](C(N)=O)C4)=O)=O)=O; structure evidence: Mass spectrometry [doi:10.1038/s41467-024-52316-3]